galactofuranosyl-glucosyl-O-acetyl-rhamanosyl-N-acetylglucosamyl-undecaprenyl diphosphate (cpd15473) in ModelSEED biochemistry

formula C83H135NO27P2, charge -2, mass 1639.0; SMILES CC(=O)NC1C(OP(=O)([O-])OP(=O)([O-])OC/C=C(\C)CC/C=C(\C)CC/C=C(\C)CC/C=C(\C)CC/C=C(\C)CC/C=C(\C)CC/C=C(\C)CC/C=C(\C)CC/C=C(\C)CC/C=C(\C)CCC=C(C)C)OC(CO)C(O)C1OC1OC(C)C(O)C(OC2OC(COC3OC(C(O)CO)C(O)C3O)C(O)C(O)C2O)C1OC(C)=O; InChIKey SOZYQWIVOMQYML-KIWKAZHESA-L

MetaCyc CPD0-2219; BiGG gfgaragund

Formed in:
- UDP-D-galacto-1,4-furanose + glucosyl-O-acetyl-rhamanosyl-N-acetylglucosamyl-undecaprenyl diphosphate <=> UDP + H+ + galactofuranosyl-glucosyl-O-acetyl-rhamanosyl-N-acetylglucosamyl-undecaprenyl diphosphate (rxn09027)
Consumed in:
- UDP-glucose + galactofuranosyl-glucosyl-O-acetyl-rhamanosyl-N-acetylglucosamyl-undecaprenyl diphosphate <=> UDP + H+ + O16 antigen undecaprenyl diphosphate (rxn09029)